An enzyme

## Reaction
- hydroxyatrazine + H2O = N-isopropylammelide + ethylamine

## Reactions in KEGG
- 2-Chloro-4-hydroxy-6-amino-1,3,5-triazine + H2O <=> Ammelide + Hydrochloric acid (R06966)
- Hydroxyatrazine + H2O <=> N-Isopropylammelide + Ethylamine (R05559)

## Substrates
- hydroxyatrazine; H2O

## Products
- N-isopropylammelide; ethylamine

## Pathways
- Atrazine degradation (map00791)
- Metabolic pathways (map01100)
- Microbial metabolism in diverse environments (map01120)

This enzyme is hydroxydechloroatrazine ethylaminohydrolase.
EC 3.5.4.43
Class: Hydrolases > Acting on carbon-nitrogen bonds, other than peptide bonds > In cyclic amidines
Systematic name: hydroxyatrazine ethylaminohydrolase
Also called: atzB (gene name); 2,4-dihydroxy-6-(isopropylamino)-1,3,5-triazine ethylaminohydrolase

## Comment
- Contains Zn2+. This bacterial enzyme is involved in degradation of the herbicide atrazine. The enzyme has a broad substrate range, and requires a monohydroxylated s-triazine ring with a minimum of one primary or secondary amine substituent and either a chloride or amine leaving group. It catalyses both deamination and dechlorination reactions.

## Orthologs
- hydroxydechloroatrazine ethylaminohydrolase (atzB, K03382)

## History
- EC 3.5.4.43 created 2000 as EC 3.5.99.3, transferred 2016 to EC 3.5.4.43

## References
- Boundy-Mills KL et al. The atzB gene of Pseudomonas sp. strain ADP encodes the second enzyme of a novel atrazine degradation pathway. Appl Environ Microbiol 63:916-23 (1997) PMID:9055410
- Seffernick JL et al. Hydroxyatrazine N-ethylaminohydrolase (AtzB): an amidohydrolase superfamily enzyme catalyzing deamination and dechlorination. J Bacteriol 189:6989-97 (2007) PMID:17660279
